alkane biosynthesis I

Source: MetaCyc pathway diagram

Identifier: PWY-7032

Processes:
1. a long-chain aldehyde + 2 NADPH + O2 + H+ => H2O + an alkane + 2 NADP+ + formate
   catalysed by: R1711; aldehyde decarbonylase
2. acyl-carrier protein + NAD(P)+ + a long-chain aldehyde => a long-chain acyl-[acyl-carrier protein] + NAD(P)H + H+
   catalysed by: acyl-[acp] reductase
3. acyl-carrier protein + ATP + a long-chain fatty acid => a long-chain acyl-[acyl-carrier protein] + diphosphate + AMP
   catalysed by: long-chain-fatty-acid—[acyl-carrier-protein] ligase
